MNXR165136: reaction in the MetaNetX namespace

Reaction: aldehydo-D-glucose (MNXM1364062) + L-lysine (MNXM1364268) = N(6)-(D-fructosyl)-L-lysine (MNXM1742) + H2O (WATER)
Mass and charge balanced.
Compounds:
- aldehydo-D-glucose (MNXM1364062; chebi:42758), C6H12O6, charge 0, SMILES O=C[C@H](O)[C@@H](O)[C@H](O)[C@H](O)CO
- L-lysine (MNXM1364268; chebi:32551), C6H15N2O2, charge 1, SMILES [NH3+]CCCC[C@H]([NH3+])C(=O)[O-]
- N(6)-(D-fructosyl)-L-lysine (MNXM1742; chebi:61393), C12H25N2O7, charge 1, SMILES [NH3+][C@@H](CCCC[NH2+]CC(=O)[C@@H](O)[C@H](O)[C@H](O)CO)C(=O)[O-]
- H2O (WATER; mnx:WATER), H2O, charge 0, SMILES [H]O[H]

The same reaction in each source database:
- MetaCyc RXN-20898: aldehydo-D-glucose + L-lysine => N6-(1-deoxy-D-fructos-1-yl)-L-lysine + H2O
